mannose-inositol phosphorylceramide, ceramide-1 (24C), yeast-specific (cpd15259) in ModelSEED biochemistry

formula C54H105NO16P, charge -1, mass 1054.0

BiGG mipc124_SC

Formed in:
- GDP-mannose + 0.01 Inositol phosphorylceramide, ceramide-1 (24C), yeast-specific <=> GDP + H+ + 0.01 mannose-inositol phosphorylceramide, ceramide-1 (24C), yeast-specific (rxn09587)
Consumed in:
- 0.01 1-Phosphatidyl-myo-inositol + 0.01 mannose-inositol phosphorylceramide, ceramide-1 (24C), yeast-specific <=> 0.01 1,2-Diacylglycerol, yeast-specific + 0.01 mannose-(inositol-P)2-ceramide, ceramide-1 (24C), yeast-specific (rxn09593)
- H2O + 0.01 mannose-inositol phosphorylceramide, ceramide-1 (24C), yeast-specific <=> H+ + Ceramide-1 Sphinganine:n-C24:0) + mannose-1D-myo-Inositol 1-phosphate (rxn13353)